Phenylalanine metabolism

ModelSEED model template for core metabolism, version 6. Each reaction is followed by the functional roles that bring it into a model.

NAD + CoA + Acetaldehyde <=> NADH + Acetyl-CoA + H+ (rxn00171; conditional)
  requires: Acetaldehyde dehydrogenase (acetylating) (EC 1.2.1.10) OR Acetaldehyde dehydrogenase (EC 1.2.1.10) OR Alcohol dehydrogenase (EC 1.1.1.1)